A compound

## Properties
- Formula: C10H14N2O
- Exact mass: 178.1106
- Mol weight: 178.23

## Reactions
- this compound + H2O + Oxygen <=> 6-Hydroxypseudooxynicotine + Hydrogen peroxide (R07170, EC 1.5.3.6)
- (R)-Nicotine + Acceptor + H2O <=> this compound + Reduced acceptor (R07946, EC 1.5.99.4)
- this compound + Oxygen <=> 5-(N-Methyl-4,5-dihydro-1H-pyrrol-2-yl)pyridin-2-ol + Hydrogen peroxide (R11050, EC 1.5.3.6)

## Pathways
- Nicotinate and nicotinamide metabolism (map00760)
- Metabolic pathways (map01100)
- Microbial metabolism in diverse environments (map01120)

## Modules
- Nicotine degradation, pyridine pathway, nicotine => 2,6-dihydroxypyridine/succinate semialdehyde (M00810)

This compound is (R)-6-Hydroxynicotine.
KEGG compound C03043

## Cross-references
- PubChem: 5946
- ChEBI: 18226
- PDB-CCD: HNK[PDBj]
- J-GLOBAL: J2.226.867H
